Pathway figure: Amyloid Beta-based therapy for Alzheimer’s disease: challenges, successes and future
Paper: Amyloid β-based therapy for Alzheimer’s disease: challenges, successes and future. Yun Zhang, et al. Signal Transduct Target Ther. 2023;8:248. PMC10310781, F1
Candidate Homo sapiens genes, from OCR of the figure and alias matching: APP, BACE1, BACE2

Caption: Amyloidogenic and non-amyloidogenic processing pathways of APP. In the amyloidogenic pathway, BACE1 first cleaves APP at the Asp1 site to generate sAPPβ and a 99-amino acid membrane-bound C-terminal fragment (CTF) C99. Subsequently, γ-secretase cleaves C99 to release Aβ and CTFγ. Under physiological conditions (non-amyloidogenic pathways), APP is mostly cleaved first by α-secretase within Aβ domain at the Aβ Leu17 site, generating a secreted form of APP (sAPPα) and an 83-amino acid membrane-bound C-terminal fragment (CTF) C83, thus precluding Aβ production; BACE1 predominantly processes APP at the Aβ Glu11 β-secretase site to generate C89, and γ-secretase cleaves C89 to produce a truncated Aβ11-40; BACE2 cleaves APP at the Aβ Phe20 θ-secretase site to generate C80 and precludes Aβ generation. APP amyloid precursor protein, BACE1 β-site APP-cleaving enzyme 1, sAPP secreted APP, CTF C-terminal fragment, Aβ amyloid-β, tAβ truncated amyloid-β, BACE2 β-site APP-cleaving enzyme 2
